ALDOA deficiency
KEGG variant 226v1, Homo sapiens
Type: Loss of function
Gene: ALDOA  fructose-bisphosphate aldolase A isoform 1

Variations:
* mutations; OmimVar: 103850

Networks:
* Glycogen metabolism (nt06017)

Diseases:
* Glycogen storage disease type XII (H01952)

References:
* Kishi H et al. Human aldolase A deficiency associated with a hemolytic anemia: thermolabile aldolase due to a single base mutation. Proc Natl Acad Sci U S A 84:8623-7 (1987) PMID:2825199
